Protein complexes predicted from mass spectrometry experiments, hu.MAP 3.0, confidence level 6 of 6 (1 is the highest)
Organism: Homo sapiens

Complex 13042.1: TRIM37, ZNF484, ZNF677, ZNF610
Complex 13043.1: MYH7B, ATP2C2, ATP1A4, C5orf24, SETD7, CHFR, LRRCC1
Complex 13044.1: ARSI, TOMM20L, SUMF2
Complex 13045.1: TMEM213, CSPG5, ALG11
Complex 13046.1: EN2, NDOR1
Complex 13047.1: ODAD3, TYRP1, LGALSL, FBXL4, CNPY2
Complex 13048.1: HBE1, HBG1, CPEB4, CPEB2, CPEB3
Complex 13049.1: LY6D, MCOLN2, MCOLN1, OSGEPL1
Complex 13050.1: GUCY2C, ACKR3, ATP5F1D, ATP5MC3, ATP5F1E, TAS2R41, MOG, SLC35F1, ZDHHC22, ATP5IF1
Complex 13051.1: TOR2A, ENOPH1
Complex 13052.1: TSPOAP1, TRMO, CD244, TRMT9B
Complex 13053.1: KCTD13, PRIMPOL, TWNK
Complex 13054.1: SMR3B, MGP, SAA2, LPO, TIMM10, PRR27, ACKR4
Complex 13055.1: AP1G1, AP1G2, COMT, AP1S2, AP1S1, AP1B1, MEA1, AP1AR, AAGAB, AFTPH, AP1S3, AP1M1, KIF13A, HEATR5B, SYNRG, AP1M2
Complex 13056.1: TMEM8B, BTNL8
Complex 13057.1: TSPAN12, CHRNA4, SGCB, POFUT3, LMBR1L, PLD6, TMED6, SMO, FICD, TMEM117
Complex 13058.1: ATOSB, SKA3, SKA2, SKA1, ECT2
Complex 13059.1: IFI35, NMI, WDR81, RPE, TIGAR
Complex 13060.1: TMEM129, TCIRG1
Complex 13061.1: KCNAB3, KCNA3, KCNAB2, KCNAB1
Complex 13062.1: RELL2, MGST2
Complex 13063.1: MYC, SYT2, TRMT10A, FGF11, GPATCH2, WDR70
Complex 13064.1: SH3BGRL, IDI1, CSRP2, PKDCC, ZC3HAV1L, NEUROG2, NEUROG3
Complex 13065.1: LRRC52, NETO1, OR10A4
Complex 13066.1: CD36, KLHDC4, CROT
Complex 13067.1: SPAG6, CASP4, CASP5
Complex 13068.1: PRB1, TRO, TNFRSF19
Complex 13069.1: MEIOC, ZNF550
Complex 13070.1: TMEM258, SFT2D3, OLIG1
Complex 13071.1: FAM234B, ABCD4, SGCE, DEPDC1, PLPP4
Complex 13072.1: TCOF1, NOLC1, PLEKHA2
Complex 13073.1: TMEM130, ZDHHC3
Complex 13074.1: ZNRF4, DAGLA
Complex 13075.1: GYG2, STBD1, EPM2A, PPP1R3D, PYGL, PYGB, GYS1, AGL, GYG1, GYS2, GBE1, PPP1R3F, PPP1R3B, GABARAPL1, PPP1R3C
Complex 13076.1: RARRES1, GABPA, GABPB1
Complex 13077.1: MXI1, MXD4, MNT, MXD3, MLXIP, MLXIPL, MLX
Complex 13078.1: ARHGEF37, FCHSD2, DNMBP, BIN3
Complex 13079.1: TMEM92, ANKRD13D, ANKRD13A, CYSTM1, FAM153A
Complex 13080.1: SCLT1, KIFC3
Complex 13081.1: DGKG, DGKD, ZC2HC1A, DHTKD1
